Curated chemical-gene interactions, Comparative Toxicogenomics Database
Organism: Mus musculus

The compound results in increased activity of protein:
- Nr1i3 (PMID 19746742)

Interactions in context:
- the compound inhibits the reaction [Androstenols results in decreased activity of NR1I3 protein] (PMID 19746742)

Compound: nonachlor (MeSH C001870)
